RB1-DT (Homo sapiens): relations recorded in Comparative Toxicogenomics Database
Gene-to-gene relations here were derived automatically, often by joining two papers through a shared chemical. They need not mean that one gene acts on the other.

RB1-DT has its expression controlled by NOG [PMID 27188386].
RB1-DT is affected by dorsomorphin [PMID 27188386]; mancozeb [PMID 33396126]; methylmercury chloride [PMID 28001369]; valproic acid [PMID 26272509, 27188386].